Relations of Homo sapiens LINC00240 in Comparative Toxicogenomics Database, through Pathway Commons

LINC00240 is affected by Arsenic [PMID 25304211]; N,N-diethyl-m-toluamide [PMID 28991164]; S-(1,2-dichlorovinyl)-L-cysteine [PMID 35811015]; butanal [PMID 26079696]; fipronil [PMID 28991164].